Pathway figure: Autophagy mechanisms in chondrocytes, synovial tissue inflammation, and abnormally activated subchondral bone remodeling during osteoarthritis progression
Paper: Osteoarthritis: Mechanisms and Therapeutic Advances. Wei Liu, et al. MedComm (2020). 2025 Aug;6(8). PMC12314552, F3
Candidate Homo sapiens genes, from OCR of the figure and alias matching: RHEB, RHEBP1, MAP1LC3A, EPHA4, ULK1, SSRP1, VEGFA, VEGFB, VEGFC, VEGFD, PGF

Caption: Autophagy mechanisms in chondrocytes, synovial tissue inflammation, and abnormally activated subchondral bone remodeling during osteoarthritis progression. (A) Cellular autophagy includes macroautophagy, chaperone‐mediated autophagy, and microautophagy. Reproduced with permission from Ref. [38], Copyright 2023, Elsevier. (B) An increase in Rab1a can activate the mTORC1–S6K signaling pathway to inhibit autophagy and enhance apoptosis. Reproduced with permission from Ref. [40], Copyright 2024, Elsevier. (C) The inducing factors of cellular senescence and the diseases caused by a large number of senescent cells. Reproduced with permission from Ref. [51], Copyright 2024, The authors. (D) The association between the inflammatory response resulting from the crosstalk among multiple cell types in the synovium and joint pain in OA. Reproduced with permission from Ref. [65], Copyright 2024, Elsevier. (E) In the bone microenvironment, osteoblasts secrete vascular endothelial growth factor to promote angiogenesis, while osteoclasts secrete Netrin‐1, which acts on sensory nerves and leads to joint pain. Reproduced with permission from Ref. [78], Copyright 2024, The authors. (F) Mechanistic crosstalk of subchondral osteoclasts in OA. The TRAF6 gene in the RANK/ nuclear factor‐κB ligand (RANKL)/osteoprotegerin (OPG) axis is the central factor that triggers the activation of a series of transcription factors, including NF‐κB, Protein Kinase B (AKT), MAPK, and NFATc1. Reproduced with permission from Ref. [78], Copyright 2024, The authors
